Organism: Escherichia coli O6:H1 (strain CFT073 / ATCC 700928 / UPEC)

Member: Ureidoglycolate lyase, gene allA (c0620), UniProt Q8FK65, EC 4.3.2.3
  (S)-ureidoglycolate = urea + glyoxylate [RHEA:11304]
  Cofactors: Ni(2+)
  Evidence for the pathway: by sequence model
Member: Carbamate kinase, gene allK (c0635), UniProt Q8FK51, EC 2.7.2.2
  carbamoyl phosphate + ADP + H2O + H(+) => hydrogencarbonate + NH4(+) + ATP [RHEA:10152]
  carbamoyl phosphate + ADP => carbamate + ATP [RHEA:30755]
  carbamate + H2O + H(+) => hydrogencarbonate + NH4(+) [RHEA:57716]
  Location: Cytoplasm
  Function: Kinase involved in the anaerobic nitrogen utilization via the assimilation of allantoin. Catalyzes the transfer of a phosphate group from carbamoyl phosphate to ADP to produce ATP and leave carbamate, which spontaneously hydrolyzes to ammonia and hydrogencarbonate.
  Evidence for the pathway: by similarity

Sub-pathway: allantoate from (S)-allantoin
Step 1 of 1: Allantoinase, gene allB (c0626), UniProt Q8FK60, EC 3.5.2.5
  (S)-allantoin + H2O = allantoate + H(+) [RHEA:17029]
  Cofactors: Zn(2+)
  Function: Catalyzes the conversion of allantoin (5-ureidohydantoin) to allantoic acid by hydrolytic cleavage of the five-member hydantoin ring.
  Evidence for the pathway: by sequence model

Pathway: (S)-allantoin degradation (nitrogen metabolism) in Escherichia coli O6:H1 (strain CFT073 / ATCC 700928 / UPEC).
